One subsystem of iAM_Pb448, a genome-scale metabolic model of Plasmodium berghei: 9 reactions and 15 genes.
The model file names no subsystems; reactions are grouped by the subsystem or pathway that their identifiers have in BiGG, VMH, KEGG or MetaCyc, so a group may be only a fragment of its pathway.

1. Aconitase (half-reaction A, Citrate hydro-lyase), EC 4.2.1.3
   Citrate ⇌ Cis-Aconitate + H2O  (cytosol)
   Genes: PBANKA_135520

2. Aconitase (half-reaction B, Isocitrate hydro-lyase), EC 4.2.1.3
   Cis-Aconitate + H2O ⇌ Isocitrate  (cytosol)
   Genes: PBANKA_135520

3. Malate dehydrogenase, EC 1.1.1.37, 1.1.1.299
   L-Malate + NAD+ ⇌ H+ + NADH + Oxaloacetate  (cytosol)
   Genes: PBANKA_111770 or PBANKA_134010

4. Citrate synthase, EC 2.3.3.16, 2.3.3.1, 2.3.3.3
   Acetyl-CoA + H2O + Oxaloacetate ⇌ Citrate + CoA + H+  (mitochondria)
   Genes: PBANKA_050670 or PBANKA_010780

5. Fumarase  mitochondrial, EC 4.2.1.2
   Fumarate + H2O ⇌ L-Malate  (mitochondria)
   Genes: PBANKA_082810

6. Isocitrate dehydrogenase  NADP, EC 1.1.1.42
   Isocitrate + NADP+ ⇌ 2-Oxoglutarate + CO2 + NADPH  (mitochondria)
   Genes: PBANKA_135860

7. 2-oxoglutarate dehydrogenase, EC 1.2.1.52, 2.3.1.61, 1.8.1.4, 1.2.4.2
   2-Oxoglutarate + CoA + NAD+ → CO2 + NADH + Succinyl-CoA  (mitochondria)
   Genes: (PBANKA_071010 or PBANKA_141110) and PBANKA_141910 and (PBANKA_071490 or PBANKA_144690)

8. Succinyl-CoA ligase (GDP-forming), EC 6.2.1.4
   CoA + GTP + Succinate ⇌ GDP + Phosphate + Succinyl-CoA  (mitochondria)
   Genes: (PBANKA_061110 or PBANKA_101320) and PBANKA_093850

9. Succinate  CoA ligase  ADP forming, EC 6.2.1.5
   ATP + CoA + Succinate ⇌ ADP + Phosphate + Succinyl-CoA  (mitochondria)
   Genes: (PBANKA_061110 or PBANKA_101320) and PBANKA_093850

Subsystem: Citric Acid Cycle